8-sulfocholecystokinin octapeptide
Carassius auratus, Comparative Toxicogenomics Database, MeSH C090019

8-sulfocholecystokinin octapeptide results in increased expression of mRNA:
- POMC (PMID 20688118)
